# hypothetical protein (PA1060)

Organism: Pseudomonas aeruginosa PAO1
Location: Cytoplasmic Membrane

## Gene Ontology
Component: membrane